Regulator: NR0B2
Type: protein
Organism: Homo sapiens
Identifier: Q15466
Protein name: Nuclear receptor subfamily 0 group B member 2

Targets:
1. NR0B2 up-regulates PPARA by binding. PMID 11369442
2. NR0B2 down-regulates AR by binding. PMID 11735420
3. NR0B2 down-regulates the activity of CEBPA by binding. PMID 17094771
4. NR0B2 down-regulates ESR1 by binding. PMID 11861507
5. NR0B2 down-regulates NR1I2 by binding. PMID 12805410
6. NR0B2 down-regulates NR1I3 by binding. PMID 15000748
7. NR0B2 down-regulates NR5A2 by binding. PMID 15723037, PMID 12198243
8. NR0B2 increases the expression of G6P (protein family) by transcriptional regulation (indirect). PMID 17909097
9. NR0B2 increases the expression of G6PC1 by transcriptional regulation (indirect). PMID 17909097
10. NR0B2 represses the expression of ESR2 by transcriptional regulation (indirect). PMID 10648597
11. NR0B2 represses the expression of ESRRG by transcriptional regulation (indirect). PMID 11705994
12. NR0B2 represses the expression of HNF4A by transcriptional regulation (indirect). PMID 10594021
13. NR0B2 represses the expression of NR1H2 by transcriptional regulation (indirect). PMID 12198243
14. NR0B2 represses the expression of NR1H3 by transcriptional regulation (indirect). PMID 12198243
15. NR0B2 represses the expression of PCK2 by transcriptional regulation (indirect). PMID 17094771
16. NR0B2 represses the expression of THR (protein family) by transcriptional regulation (indirect). PMID 11368516
17. NR0B2 represses the expression of THRA by transcriptional regulation (indirect). PMID 11368516